Target: BTN3A2
Organism: Homo sapiens
Identifier: P78410
Protein name: Butyrophilin subfamily 3 member A2

Regulation collected from pathway and interaction resources:
- LTF (Lactotransferrin) acts on BTN3A2 [Cellinker, Wojtowicz2020; PMID 32822567]
- PILRA (Paired immunoglobulin-like type 2 receptor alpha) acts on BTN3A2 [Cellinker, Wojtowicz2020; PMID 32822567]
- AR (Androgen receptor) regulates transcription of BTN3A2 [HTRIdb; PMID 20610535]
- FOXP3 (Forkhead box protein P3) regulates transcription of BTN3A2 [HTRIdb; PMID 20554955]
- Binding partners, no direction known: BTN3A1 [HINT, IntAct; PMID 29339503, 33961781]

Intercellular roles and location: adhesion, cell adhesion, cell surface, cell surface ligand, extracellular, plasma membrane, plasma membrane transmembrane, receptor, transmembrane, transmembrane predicted